Target: ZNF263
Organism: Homo sapiens
Identifier: O14978
Protein name: Zinc finger protein 263

Regulation collected from pathway and interaction resources:
Binding partners, no direction known: DVL2 [HPRD, SPIKE; PMID 16189514, 16713569]; EFEMP2 [HPRD, SPIKE; PMID 16189514, 16713569]; NME7 [HPRD, SPIKE; PMID 16189514]; PLEKHF2 [HPRD, SPIKE; PMID 16189514]; SCAND1 [HINT, HPRD, HuRI, IntAct, SPIKE; PMID 33961781, 16189514, 32296183]; SPG21 [HPRD, SPIKE; PMID 16189514]; SUFU [HPRD, SPIKE; PMID 16189514]; TRIM41 [HINT, HPRD, HuRI, IntAct, SPIKE; PMID 33961781, 16189514, 32296183]; ZNF446 [HINT, HPRD, SPIKE; PMID 33961781, 16189514, 17145710]

Intercellular roles and location: intracellular